HCRTR1
Organism: Homo sapiens

Complexes listed under this subunit:
- HCRTR1 x2 [PDB; PDB:6tq4, PDB:6tq9, PDB:6tq6, PDB:6tot, PDB:6tp6, PDB:6tp3, PDB:6tos, PDB:6to7]